MNXR201917: reaction in the MetaNetX namespace

Reaction: S-adenosyl-L-homocysteine (MNXM1102167) + H(+) (MNXM1) + 4',7-dihydroxy-3'-methoxyflavone (MNXM54904) = 3',4',7-trihydroxyflavone (MNXM13331) + S-adenosyl-L-methionine (MNXM1363767)
Mass and charge balanced.
Compounds:
- S-adenosyl-L-homocysteine (MNXM1102167; chebi:57856), C14H20N6O5S, charge 0, SMILES NC1=NC=NC2=C1N=CN2[C@@H]1O[C@H](CSCC[C@H]([NH3+])C(=O)[O-])[C@@H](O)[C@H]1O
- H(+) (MNXM1; mnx:PROTON), H, charge 1, SMILES [H+]
- 4',7-dihydroxy-3'-methoxyflavone (MNXM54904; chebi:192825), C16H11O5, charge -1, SMILES COC1=CC(C2=CC(=O)C3=C(C=C([O-])C=C3)O2)=CC=C1O
- 3',4',7-trihydroxyflavone (MNXM13331; chebi:192822), C15H9O5, charge -1, SMILES O=C1C=C(C2=CC=C(O)C(O)=C2)OC2=C1C=CC([O-])=C2
- S-adenosyl-L-methionine (MNXM1363767; chebi:59789), C15H23N6O5S, charge 1, SMILES C[S+](CC[C@H]([NH3+])C(=O)[O-])C[C@H]1O[C@@H](N2C=NC3=C2N=CN=C3N)[C@H](O)[C@@H]1O

The same reaction in each source database:
- Rhea 73499: 3',4',7-trihydroxyflavone + S-adenosyl-L-methionine = 4',7-dihydroxy-3'-methoxyflavone + S-adenosyl-L-homocysteine + H(+)
